Pathway: protein pupylation
Organism: Rhodococcus erythropolis (Arthrobacter picolinophilus)

Class: Protein modification

Member: Pup--protein ligase 1, gene pafA1, UniProt P72263, EC 6.3.1.19
  ATP + [prokaryotic ubiquitin-like protein]-L-glutamate + [protein]-L-lysine = ADP + phosphate + N(6)-([prokaryotic ubiquitin-like protein]-gamma-L-glutamyl)-[protein]-L-lysine.
  Function: Catalyzes the covalent attachment of the prokaryotic ubiquitin-like protein modifier Pup to the proteasomal substrate proteins, thereby targeting them for proteasomal degradation. This tagging system is termed pupylation. The ligation reaction involves the side-chain carboxylate of the C-terminal glutamate of Pup and the side-chain amino group of a substrate lysine.
  Evidence for the pathway: by sequence model
Member: Pup--protein ligase 2, gene pafA2, UniProt P72270, EC 6.3.1.19
  ATP + [prokaryotic ubiquitin-like protein]-L-glutamate + [protein]-L-lysine = ADP + phosphate + N(6)-([prokaryotic ubiquitin-like protein]-gamma-L-glutamyl)-[protein]-L-lysine.
  Function: Catalyzes the covalent attachment of the prokaryotic ubiquitin-like protein modifier Pup to the proteasomal substrate proteins, thereby targeting them for proteasomal degradation. This tagging system is termed pupylation. The ligation reaction involves the side-chain carboxylate of the C-terminal glutamate of Pup and the side-chain amino group of a substrate lysine.
  Evidence for the pathway: by sequence model
